Organism: Homo sapiens

Regulation collected from pathway and interaction resources:
NPR1 (Atrial natriuretic peptide receptor 1) inhibits [this gene product] [SIGNOR; PMID 33024932]
PDGFB (Platelet-derived growth factor subunit B) acts on [this gene product] [CellTalkDB, Cellinker, Fantom5, HPRD, Ramilowski2015, connectomeDB2020, iTALK; PMID 11498506]
RUNX1 (Runt-related transcription factor 1) induces transcription of [this gene product] [Pavlidis2021; PMID 11396961]

Intercellular roles and location: cell surface, intracellular, plasma membrane, transmembrane, transmembrane predicted

Target: ART1
Identifier: P52961
Protein name: GPI-linked NAD(P)(+)--arginine ADP-ribosyltransferase 1